Organism: Photobacterium profundum (strain SS9)

Sub-pathway: D-ribose 5-phosphate from beta-D-ribopyranose
Step 1 of 2: D-ribose pyranase, gene rbsD (PBPRB1556), UniProt Q6LH12, EC 5.4.99.62
  beta-D-ribopyranose = beta-D-ribofuranose [RHEA:25432]
  Location: Cytoplasm
  Function: Catalyzes the interconversion of beta-pyran and beta-furan forms of D-ribose.
  Evidence for the pathway: by sequence model

Pathway: D-ribose degradation (carbohydrate metabolism) in Photobacterium profundum (strain SS9).
